Pathway: L-isoleucine biosynthesis
Organism: Methanosphaerula palustris (strain ATCC BAA-1556 / DSM 19958 / E1-9c)

Class: Amino-acid biosynthesis

Sub-pathway: 2-oxobutanoate from pyruvate
Step 1 of 3: Putative (R)-citramalate synthase CimA, gene cimA (Mpal_2402), UniProt B8GEI1, EC 2.3.3.21
  pyruvate + acetyl-CoA + H2O = (3R)-citramalate + CoA + H(+) [RHEA:19045]
  Function: Catalyzes the condensation of pyruvate and acetyl-coenzyme A to form (R)-citramalate.
  Evidence for the pathway: by sequence model

Sub-pathway: L-isoleucine from 2-oxobutanoate
Step 2 of 4: Ketol-acid reductoisomerase (NADP(+)), gene ilvC (Mpal_0082), UniProt B8GIC5, EC 1.1.1.86
  (2R)-2,3-dihydroxy-3-methylbutanoate + NADP(+) = (2S)-2-acetolactate + NADPH + H(+) [RHEA:22068]
  (2R,3R)-2,3-dihydroxy-3-methylpentanoate + NADP(+) = (S)-2-ethyl-2-hydroxy-3-oxobutanoate + NADPH + H(+) [RHEA:13493]
  Cofactors: Mg(2+)
  Function: Involved in the biosynthesis of branched-chain amino acids (BCAA). Catalyzes an alkyl-migration followed by a ketol-acid reduction of (S)-2-acetolactate (S2AL) to yield (R)-2,3-dihydroxy-isovalerate. In the isomerase reaction, S2AL is rearranged via a Mg-dependent methyl migration to produce 3-hydroxy-3-methyl-2-ketobutyrate (HMKB). In the reductase reaction, this 2-ketoacid undergoes a metal-dependent reduction by NADPH to yield (R)-2,3-dihydroxy-isovalerate.
  Evidence for the pathway: by sequence model
